Calcimycin (part 1 of 3)
Homo sapiens, Comparative Toxicogenomics Database, MeSH D000001

Calcimycin results in increased expression of mRNA:
- CXCL8, IL13, IL4, IL5, IL6 (PMID 12789233)
- BAX, TP53 (PMID 26419736)
- HSPA5, VEGFA (PMID 12147617)
- DDIT3 (PMID 11360202)
- HDC (PMID 17191106)
- NOS3 (PMID 20020783)

Calcimycin results in increased expression of protein:
- CD69, PTPRC (PMID 25410152)
- ERN1, HSPA5 (PMID 19139269)
- DDIT3 (PMID 27064126)
- ITGAM (PMID 18776917)
- ITGB2 (PMID 8094364)
- RCAN1 (PMID 12927602)
- SELP (PMID 24466103)

Calcimycin results in increased activity of protein:
- CASP7, DDIT3 (PMID 19139269)
- CASP8, CASP9 (PMID 25410152)
- ALOX5 (PMID 11698504)
- NFATC2 (PMID 12789233)

Calcimycin results in decreased expression of protein:
- GPX4 (PMID 10432307)
- SELL (PMID 18776917)
- UHRF1 (PMID 15964557)

Calcimycin results in increased secretion of protein:
- IL6 (PMID 17191106)
- MPO (PMID 18987595)
- VEGFA (PMID 12147617)

Calcimycin results in decreased expression of mRNA:
- KCNJ5 (PMID 22798349)
- UHRF1 (PMID 15964557)

Calcimycin results in increased phosphorylation of protein:
- EIF2A (PMID 19428936)

Calcimycin affects the expression of protein:
- FASLG (PMID 25410152)

Calcimycin affects the phosphorylation of protein:
- HSF1 (PMID 8663271)

Calcimycin results in increased splicing of mRNA:
- XBP1 (PMID 19428936)

Interactions in context:
- 1-Butanol inhibits the reaction [Calcimycin results in increased activity of and results in increased localization of ALOX5 protein] (PMID 18218859)
- 1-oleoyl-2-acetoyl-sn-glycerol inhibits the reaction [1-Butanol inhibits the reaction [Calcimycin results in increased activity of and results in increased localization of ALOX5 protein]] (PMID 18218859)
- 1-oleoyl-2-acetoyl-sn-glycerol inhibits the reaction [6-(bromomethylene)tetrahydro-3-(1-naphthaleneyl)-2H-pyran-2-one inhibits the reaction [Calcimycin results in increased activity of and results in increased localization of ALOX5 protein]] (PMID 18218859)
- 1-oleoyl-2-acetoyl-sn-glycerol inhibits the reaction [Propranolol inhibits the reaction [Calcimycin results in increased activity of and results in increased localization of ALOX5 protein]] (PMID 18218859)
- 6-(bromomethylene)tetrahydro-3-(1-naphthaleneyl)-2H-pyran-2-one inhibits the reaction [Calcimycin results in increased activity of and results in increased localization of ALOX5 protein] (PMID 18218859)
- bisindolylmaleimide I inhibits the reaction [Calcimycin results in increased phosphorylation of and results in increased activity of ALOX5 protein] (PMID 10779545)
- bolinaquinone inhibits the reaction [Calcimycin results in increased activity of ALOX5 protein] (PMID 12604694)
- Calcimycin results in increased activity of and results in increased localization of ALOX5 protein (PMID 18218859)
- Calcimycin results in increased phosphorylation of and results in increased activity of ALOX5 protein (PMID 10779545)
- Propranolol inhibits the reaction [Calcimycin results in increased activity of and results in increased localization of ALOX5 protein] (PMID 18218859)
- SB 203580 inhibits the reaction [Calcimycin results in increased phosphorylation of and results in increased activity of ALOX5 protein] (PMID 10779545)
- [Sorbitol co-treated with Calcimycin co-treated with Arachidonic Acid] affects the localization of ALOX5 protein (PMID 11698504)
- tert-Butyl Alcohol inhibits the reaction [Calcimycin results in increased activity of and results in increased localization of ALOX5 protein] (PMID 18218859)
- [Tetradecanoylphorbol Acetate co-treated with Calcimycin] affects the localization of ALOX5 protein (PMID 11698504)
- U 0126 inhibits the reaction [Calcimycin results in increased phosphorylation of and results in increased activity of ALOX5 protein] (PMID 10779545)
- [zileuton results in decreased activity of ALOX5 protein] inhibits the reaction [Calcimycin results in increased abundance of Platelet Activating Factor] (PMID 8387780)
- Calcimycin affects the reaction [[Air Pollutants results in increased abundance of Particulate Matter] which results in decreased expression of BAX mRNA] (PMID 26419736)
- [Tetradecanoylphorbol Acetate co-treated with Calcimycin] inhibits the reaction [semaglutide inhibits the reaction [Lipopolysaccharides results in decreased expression of BCL2 protein]] (PMID 36075570)
- fulvic acid inhibits the reaction [[Tetradecanoylphorbol Acetate co-treated with Calcimycin] results in increased expression of BMP2 mRNA] (PMID 21331654)
- [Tetradecanoylphorbol Acetate co-treated with Calcimycin] results in increased expression of BMP2 mRNA (PMID 21331654)
- fulvic acid inhibits the reaction [[Tetradecanoylphorbol Acetate co-treated with Calcimycin] results in increased expression of BMP6 mRNA] (PMID 21331654)
- [Tetradecanoylphorbol Acetate co-treated with Calcimycin] results in increased expression of BMP6 mRNA (PMID 21331654)
- [Calcimycin co-treated with Tetradecanoylphorbol Acetate] results in increased activity of CASP1 protein (PMID 21515303)
- chrysin inhibits the reaction [[Calcimycin co-treated with Tetradecanoylphorbol Acetate] results in increased activity of CASP1 protein] (PMID 21515303)
- galangin inhibits the reaction [[Tetradecanoylphorbol Acetate co-treated with Calcimycin] results in increased activity of CASP1 protein] (PMID 23535185)
- [Tetradecanoylphorbol Acetate co-treated with Calcimycin] results in increased activity of CASP1 protein (PMID 23535185)
- [Tetradecanoylphorbol Acetate co-treated with Calcimycin] results in increased cleavage of CASP1 protein (PMID 22322153)
- Calcimycin inhibits the reaction [Glycochenodeoxycholic Acid results in increased activity of CASP3 protein] (PMID 19837105, 20020783)
- [Tetradecanoylphorbol Acetate co-treated with Calcimycin] inhibits the reaction [semaglutide inhibits the reaction [Lipopolysaccharides results in increased cleavage of CASP3 protein]] (PMID 36075570)
- CCL11 protein promotes the reaction [Calcimycin affects the abundance of and affects the chemical synthesis of Reactive Oxygen Species] (PMID 12797483)
- fulvic acid inhibits the reaction [[Tetradecanoylphorbol Acetate co-treated with Calcimycin] results in increased expression of CCL11 mRNA] (PMID 21331654)
- IL5 protein promotes the reaction [CCL11 protein promotes the reaction [Calcimycin affects the abundance of and affects the chemical synthesis of Reactive Oxygen Species]] (PMID 12797483)
- [Tetradecanoylphorbol Acetate co-treated with Calcimycin] results in increased expression of CCL11 mRNA (PMID 21331654)
- [Tetradecanoylphorbol Acetate co-treated with Calcimycin] results in increased expression of and results in increased secretion of CCL2 protein (PMID 30254419)
- [Tetradecanoylphorbol Acetate co-treated with Calcimycin] results in increased expression of CCL2 mRNA (PMID 30254419)
- CCL5 protein promotes the reaction [Calcimycin affects the abundance of and affects the chemical synthesis of Reactive Oxygen Species] (PMID 12797483)
- IL5 protein promotes the reaction [CCL5 protein promotes the reaction [Calcimycin affects the abundance of and affects the chemical synthesis of Reactive Oxygen Species]] (PMID 12797483)
- Apigenin inhibits the reaction [[Calcimycin co-treated with Tetradecanoylphorbol Acetate] results in increased expression of CD40 protein] (PMID 16601352)
- fisetin inhibits the reaction [[Calcimycin co-treated with Tetradecanoylphorbol Acetate] results in increased expression of CD40 protein] (PMID 16601352)
- Luteolin inhibits the reaction [[Calcimycin co-treated with Tetradecanoylphorbol Acetate] results in increased expression of CD40 protein] (PMID 16601352)
- Luteolin inhibits the reaction [Calcimycin results in increased expression of CD40 protein] (PMID 16601352)
- Quercetin inhibits the reaction [[Calcimycin co-treated with Tetradecanoylphorbol Acetate] results in increased expression of CD40 protein] (PMID 16601352)
- Oils, Volatile inhibits the reaction [[Tetradecanoylphorbol Acetate co-treated with Calcimycin] results in increased expression of CD69 protein] (PMID 23941771)
- Plant Oils inhibits the reaction [[Tetradecanoylphorbol Acetate co-treated with Calcimycin] results in increased expression of CD69 protein] (PMID 23941771)
- [Tetradecanoylphorbol Acetate co-treated with Calcimycin] results in increased expression of CD69 protein (PMID 23941771)
- Calcimycin promotes the reaction [Cadmium Chloride results in increased cleavage of CDH1 protein] (PMID 18791180)
- 3,3',4,5'-tetrahydroxystilbene inhibits the reaction [[Tetradecanoylphorbol Acetate co-treated with Calcimycin] results in increased expression of CXCL8 mRNA] (PMID 23426871)
- 3,3',4,5'-tetrahydroxystilbene inhibits the reaction [[Tetradecanoylphorbol Acetate co-treated with Calcimycin] results in increased secretion of CXCL8 protein] (PMID 23426871)
- [Calcimycin co-treated with phorbol-12-myristate] results in increased expression of CXCL8 protein (PMID 12789233)
- [Calcimycin co-treated with Tetradecanoylphorbol Acetate] results in increased expression of CXCL8 mRNA (PMID 15286717)
- [Calcimycin co-treated with Tetradecanoylphorbol Acetate] results in increased expression of CXCL8 protein (PMID 15286717)
- Calcimycin promotes the reaction [Neurotensin results in increased expression of CXCL8 mRNA] (PMID 17000667)
- Calcimycin results in increased expression of and results in increased secretion of CXCL8 protein (PMID 19416633)
- Doxycycline inhibits the reaction [[Tetradecanoylphorbol Acetate co-treated with Calcimycin] results in increased secretion of CXCL8 protein] (PMID 16134060)
- fisetin inhibits the reaction [[Tetradecanoylphorbol Acetate co-treated with Calcimycin] results in increased expression of CXCL8 mRNA] (PMID 18958421)
- fisetin inhibits the reaction [[Tetradecanoylphorbol Acetate co-treated with Calcimycin] results in increased secretion of CXCL8 protein] (PMID 18958421)
- galangin inhibits the reaction [[Tetradecanoylphorbol Acetate co-treated with Calcimycin] results in increased expression of CXCL8 mRNA] (PMID 23535185)
- Plant Extracts inhibits the reaction [[Tetradecanoylphorbol Acetate co-treated with Calcimycin] results in increased expression of CXCL8 mRNA] (PMID 19118619, 19665545)
- Plant Extracts inhibits the reaction [[Tetradecanoylphorbol Acetate co-treated with Calcimycin] results in increased secretion of CXCL8 protein] (PMID 19118619, 19665545)
- pyrazolanthrone inhibits the reaction [[Tetradecanoylphorbol Acetate co-treated with Calcimycin] results in increased expression of CXCL8 mRNA] (PMID 23535185)
- pyrrolidine dithiocarbamic acid inhibits the reaction [[Tetradecanoylphorbol Acetate co-treated with Calcimycin] results in increased expression of CXCL8 mRNA] (PMID 23535185)
- Quercetin inhibits the reaction [[Tetradecanoylphorbol Acetate co-treated with Calcimycin] results in increased expression of CXCL8 mRNA] (PMID 17588137, 18958421)
- Quercetin inhibits the reaction [[Tetradecanoylphorbol Acetate co-treated with Calcimycin] results in increased secretion of CXCL8 protein] (PMID 17588137, 18958421)
- Resveratrol inhibits the reaction [Calcimycin results in increased expression of and results in increased secretion of CXCL8 protein] (PMID 19416633)
- Resveratrol inhibits the reaction [[Tetradecanoylphorbol Acetate co-treated with Calcimycin] results in increased expression of and results in increased secretion of CXCL8 protein] (PMID 19416633)
- Resveratrol inhibits the reaction [[Tetradecanoylphorbol Acetate co-treated with Calcimycin] results in increased expression of CXCL8 mRNA] (PMID 19416633)
- Rutin inhibits the reaction [[Tetradecanoylphorbol Acetate co-treated with Calcimycin] results in increased expression of CXCL8 mRNA] (PMID 18958421)
- Rutin inhibits the reaction [[Tetradecanoylphorbol Acetate co-treated with Calcimycin] results in increased secretion of CXCL8 protein] (PMID 18958421)
- SB 203580 inhibits the reaction [[Tetradecanoylphorbol Acetate co-treated with Calcimycin] results in increased expression of CXCL8 mRNA] (PMID 23535185)
- tetracycline CMT-3 inhibits the reaction [[Tetradecanoylphorbol Acetate co-treated with Calcimycin] results in increased secretion of CXCL8 protein] (PMID 16134060)
- [Tetradecanoylphorbol Acetate co-treated with Calcimycin] results in increased expression of and results in increased secretion of CXCL8 protein (PMID 19416633)
- [Tetradecanoylphorbol Acetate co-treated with Calcimycin] results in increased expression of CXCL8 mRNA (PMID 17588137, 18958421, 19118619)
- [Tetradecanoylphorbol Acetate co-treated with Calcimycin] results in increased secretion of CXCL8 protein (PMID 16134060, 17588137, 18958421)
- parthenolide promotes the reaction [Calcimycin results in increased expression of DDIT3 mRNA] (PMID 11360202)
- Quercetin inhibits the reaction [Calcimycin results in increased expression of DDIT3 mRNA] (PMID 19428936)
- RELA protein inhibits the reaction [Calcimycin results in increased expression of DDIT3 mRNA] (PMID 11360202)
- Quercetin inhibits the reaction [Calcimycin results in increased phosphorylation of EIF2A protein] (PMID 19428936)
- fulvic acid inhibits the reaction [[Tetradecanoylphorbol Acetate co-treated with Calcimycin] results in increased expression of FAS mRNA] (PMID 21331654)
- [Tetradecanoylphorbol Acetate co-treated with Calcimycin] results in increased expression of FAS mRNA (PMID 21331654)
- fulvic acid inhibits the reaction [[Tetradecanoylphorbol Acetate co-treated with Calcimycin] results in increased expression of FLT3 mRNA] (PMID 21331654)
- [Tetradecanoylphorbol Acetate co-treated with Calcimycin] results in increased expression of FLT3 mRNA (PMID 21331654)
- fulvic acid inhibits the reaction [[Tetradecanoylphorbol Acetate co-treated with Calcimycin] results in increased expression of GBP3 mRNA] (PMID 21331654)
- [Tetradecanoylphorbol Acetate co-treated with Calcimycin] results in increased expression of GBP3 mRNA (PMID 21331654)
- [Tetradecanoylphorbol Acetate co-treated with Calcimycin] inhibits the reaction [semaglutide inhibits the reaction [Lipopolysaccharides results in increased expression of HDAC5 protein]] (PMID 36075570)
- atractylon inhibits the reaction [[Tetradecanoylphorbol Acetate co-treated with Calcimycin] results in increased expression of and results in increased activity of HDC protein] (PMID 27553716)
- Dexamethasone inhibits the reaction [[Tetradecanoylphorbol Acetate co-treated with Calcimycin] results in increased expression of and results in increased activity of HDC protein] (PMID 27553716)
- pyeongwee-san extract inhibits the reaction [[Tetradecanoylphorbol Acetate co-treated with Calcimycin] results in increased expression of and results in increased activity of HDC protein] (PMID 27553716)
- [Tetradecanoylphorbol Acetate co-treated with Calcimycin] results in increased expression of and results in increased activity of HDC protein (PMID 27553716)
- Calcimycin inhibits the reaction [1,2-bis(2-aminophenoxy)ethane N,N,N',N'-tetraacetic acid acetoxymethyl ester inhibits the reaction [VEGFA protein results in increased expression of HMOX1 protein]] (PMID 12788823)
- Quercetin inhibits the reaction [Calcimycin results in increased expression of HSPA5 mRNA] (PMID 19428936)
- Quercetin inhibits the reaction [Calcimycin results in increased expression of HSPA5 protein] (PMID 19428936)
- [Calcimycin co-treated with Tetradecanoylphorbol Acetate] results in increased expression of IFNG protein (PMID 14994387)
- Cyclosporine inhibits the reaction [[Tetradecanoylphorbol Acetate co-treated with Calcimycin] results in increased expression of IFNG protein] (PMID 1371491)
- Tacrolimus inhibits the reaction [[Tetradecanoylphorbol Acetate co-treated with Calcimycin] results in increased expression of IFNG protein] (PMID 1371491)
- [Tetradecanoylphorbol Acetate co-treated with Calcimycin] results in increased expression of IFNG protein (PMID 1371491)
- fulvic acid inhibits the reaction [[Tetradecanoylphorbol Acetate co-treated with Calcimycin] results in increased expression of IL12RB1 mRNA] (PMID 21331654)
- [Tetradecanoylphorbol Acetate co-treated with Calcimycin] results in increased expression of IL12RB1 mRNA (PMID 21331654)
- [Calcimycin co-treated with phorbol-12-myristate] results in increased expression of IL13 protein (PMID 12789233)
- fisetin inhibits the reaction [[Calcimycin co-treated with phorbol-12-myristate] results in increased expression of IL13 protein] (PMID 12789233)
- fisetin inhibits the reaction [Calcimycin results in increased expression of IL13 mRNA] (PMID 12789233)
- fulvic acid inhibits the reaction [[Tetradecanoylphorbol Acetate co-treated with Calcimycin] results in increased expression of IL13 mRNA] (PMID 21331654)
- [Tetradecanoylphorbol Acetate co-treated with Calcimycin] results in increased expression of IL13 mRNA (PMID 21331654)
- fulvic acid inhibits the reaction [[Tetradecanoylphorbol Acetate co-treated with Calcimycin] results in increased expression of IL13RA1 mRNA] (PMID 21331654)
- [Tetradecanoylphorbol Acetate co-treated with Calcimycin] results in increased expression of IL13RA1 mRNA (PMID 21331654)
- [Calcimycin co-treated with Tetradecanoylphorbol Acetate] results in increased expression of IL18R1 protein (PMID 14994387)
- [Calcimycin co-treated with Tetradecanoylphorbol Acetate] results in increased expression of IL1B mRNA (PMID 21515303)
- chrysin inhibits the reaction [[Calcimycin co-treated with Tetradecanoylphorbol Acetate] results in increased expression of IL1B mRNA] (PMID 21515303)
- Dexamethasone inhibits the reaction [[Tetradecanoylphorbol Acetate co-treated with Calcimycin] results in increased expression of IL1B protein] (PMID 24131540)
- fisetin inhibits the reaction [[Tetradecanoylphorbol Acetate co-treated with Calcimycin] results in increased expression of IL1B mRNA] (PMID 18958421)
- fisetin inhibits the reaction [[Tetradecanoylphorbol Acetate co-treated with Calcimycin] results in increased secretion of IL1B protein] (PMID 18958421)
- galangin inhibits the reaction [[Tetradecanoylphorbol Acetate co-treated with Calcimycin] results in increased expression of IL1B mRNA] (PMID 23535185)
- geraniol inhibits the reaction [[Tetradecanoylphorbol Acetate co-treated with Calcimycin] results in increased expression of and results in increased secretion of IL1B protein] (PMID 30254419)
- geraniol inhibits the reaction [[Tetradecanoylphorbol Acetate co-treated with Calcimycin] results in increased expression of IL1B mRNA] (PMID 30254419)
- [IL1B protein co-treated with Calcimycin] results in increased activity of PTGS2 protein (PMID 15705740)
- naringin inhibits the reaction [[Tetradecanoylphorbol Acetate co-treated with Calcimycin] results in increased expression of IL1B mRNA] (PMID 24131540)
- naringin inhibits the reaction [[Tetradecanoylphorbol Acetate co-treated with Calcimycin] results in increased expression of IL1B protein] (PMID 24131540)
- Plant Preparations inhibits the reaction [[Tetradecanoylphorbol Acetate co-treated with Calcimycin] results in increased expression of IL1B mRNA] (PMID 24131540)
- Plant Preparations inhibits the reaction [[Tetradecanoylphorbol Acetate co-treated with Calcimycin] results in increased expression of IL1B protein] (PMID 24131540)
- pyrazolanthrone inhibits the reaction [[Tetradecanoylphorbol Acetate co-treated with Calcimycin] results in increased expression of IL1B mRNA] (PMID 23535185)
- pyrrolidine dithiocarbamic acid inhibits the reaction [[Tetradecanoylphorbol Acetate co-treated with Calcimycin] results in increased expression of IL1B mRNA] (PMID 23535185)
- Quercetin inhibits the reaction [[Tetradecanoylphorbol Acetate co-treated with Calcimycin] results in increased expression of IL1B mRNA] (PMID 17588137, 18958421)
- Quercetin inhibits the reaction [[Tetradecanoylphorbol Acetate co-treated with Calcimycin] results in increased secretion of IL1B protein] (PMID 17588137, 18958421)
- Rutin inhibits the reaction [[Tetradecanoylphorbol Acetate co-treated with Calcimycin] results in increased expression of IL1B mRNA] (PMID 18958421)
- Rutin inhibits the reaction [[Tetradecanoylphorbol Acetate co-treated with Calcimycin] results in increased secretion of IL1B protein] (PMID 18958421)
- SB 203580 inhibits the reaction [[Tetradecanoylphorbol Acetate co-treated with Calcimycin] results in increased expression of IL1B mRNA] (PMID 23535185)
- tert-Butylhydroperoxide inhibits the reaction [Acetaminophen inhibits the reaction [Calcimycin promotes the reaction [IL1B protein results in increased activity of PTGS2 protein]]] (PMID 15705740)
- [Tetradecanoylphorbol Acetate co-treated with Calcimycin] results in increased expression of and results in increased secretion of IL1B protein (PMID 30254419)
- [Tetradecanoylphorbol Acetate co-treated with Calcimycin] results in increased expression of IL1B mRNA (PMID 17588137, 18958421, 22322153)
- [Tetradecanoylphorbol Acetate co-treated with Calcimycin] results in increased expression of IL1B protein (PMID 24131540)
- [Tetradecanoylphorbol Acetate co-treated with Calcimycin] results in increased secretion of IL1B protein (PMID 17588137, 18958421)
- Cyclosporine inhibits the reaction [[Tetradecanoylphorbol Acetate co-treated with Calcimycin] results in increased expression of IL2 protein] (PMID 1371491)
- Oils, Volatile inhibits the reaction [[Tetradecanoylphorbol Acetate co-treated with Calcimycin] results in increased expression of and results in increased secretion of IL2 protein] (PMID 23941771)
- Oils, Volatile inhibits the reaction [[Tetradecanoylphorbol Acetate co-treated with Calcimycin] results in increased expression of IL2 mRNA] (PMID 23941771)
- Plant Oils inhibits the reaction [[Tetradecanoylphorbol Acetate co-treated with Calcimycin] results in increased expression of and results in increased secretion of IL2 protein] (PMID 23941771)
- Plant Oils inhibits the reaction [[Tetradecanoylphorbol Acetate co-treated with Calcimycin] results in increased expression of IL2 mRNA] (PMID 23941771)
- Tacrolimus inhibits the reaction [[Tetradecanoylphorbol Acetate co-treated with Calcimycin] results in increased expression of IL2 protein] (PMID 1371491)
- [Tetradecanoylphorbol Acetate co-treated with Calcimycin] results in increased expression of and results in increased secretion of IL2 protein (PMID 23941771)
- [Tetradecanoylphorbol Acetate co-treated with Calcimycin] results in increased expression of IL2 mRNA (PMID 23941771)
- [Tetradecanoylphorbol Acetate co-treated with Calcimycin] results in increased expression of IL2 protein (PMID 1371491)
- [Calcimycin co-treated with phorbol-12-myristate] results in increased expression of IL4 protein (PMID 12789233)
- [Calcimycin co-treated with Tetradecanoylphorbol Acetate] results in increased expression of IL4 mRNA (PMID 21515303)
- chrysin inhibits the reaction [[Calcimycin co-treated with Tetradecanoylphorbol Acetate] results in increased expression of IL4 mRNA] (PMID 21515303)
- Cyclosporine inhibits the reaction [[Tetradecanoylphorbol Acetate co-treated with Calcimycin] results in increased expression of IL4 protein] (PMID 1371491)
- fisetin inhibits the reaction [[Calcimycin co-treated with phorbol-12-myristate] results in increased expression of IL4 protein] (PMID 12789233)
- fisetin inhibits the reaction [Calcimycin results in increased expression of IL4 mRNA] (PMID 12789233)
- hispidulin inhibits the reaction [[Tetradecanoylphorbol Acetate co-treated with Calcimycin] results in increased expression of IL4 mRNA] (PMID 31195760)
- Houttuynia cordata extract inhibits the reaction [[Tetradecanoylphorbol Acetate co-treated with Calcimycin] results in increased expression of IL4 protein] (PMID 18325701)
- IL4 protein affects the susceptibility to Calcimycin (PMID 11861792)
- IL4 protein inhibits the reaction [Calcimycin results in increased metabolism of Leukotriene B4] (PMID 11861792)
- IL4 protein promotes the reaction [Calcimycin results in increased metabolism of Hydroxyeicosatetraenoic Acids metabolite] (PMID 11861792)
- kaempferol inhibits the reaction [Calcimycin results in increased expression of IL4 mRNA] (PMID 12789233)
- Luteolin inhibits the reaction [[Calcimycin co-treated with Tetradecanoylphorbol Acetate] results in increased expression of IL4] (PMID 16601352)
- Quercetin inhibits the reaction [Calcimycin results in increased expression of IL4 mRNA] (PMID 12789233)
- Tacrolimus inhibits the reaction [[Tetradecanoylphorbol Acetate co-treated with Calcimycin] results in increased expression of IL4 protein] (PMID 1371491)
- [Tetradecanoylphorbol Acetate co-treated with Calcimycin] results in increased expression of IL4 mRNA (PMID 31195760)
- [Tetradecanoylphorbol Acetate co-treated with Calcimycin] results in increased expression of IL4 protein (PMID 1371491)
- [Calcimycin co-treated with phorbol-12-myristate] results in increased expression of IL5 protein (PMID 12789233)
- Cyclosporine inhibits the reaction [[Tetradecanoylphorbol Acetate co-treated with Calcimycin] results in increased expression of IL5 protein] (PMID 1371491)
- fisetin inhibits the reaction [[Calcimycin co-treated with phorbol-12-myristate] results in increased expression of IL5 protein] (PMID 12789233)
- fisetin inhibits the reaction [Calcimycin results in increased expression of IL5 mRNA] (PMID 12789233)
- Houttuynia cordata extract inhibits the reaction [[Tetradecanoylphorbol Acetate co-treated with Calcimycin] results in increased expression of IL5 protein] (PMID 18325701)
- kaempferol inhibits the reaction [Calcimycin results in increased expression of IL5 mRNA] (PMID 12789233)
- Quercetin inhibits the reaction [Calcimycin results in increased expression of IL5 mRNA] (PMID 12789233)
- Tacrolimus inhibits the reaction [[Tetradecanoylphorbol Acetate co-treated with Calcimycin] results in increased expression of IL5 protein] (PMID 1371491)
- [Tetradecanoylphorbol Acetate co-treated with Calcimycin] results in increased expression of IL5 protein (PMID 1371491)
- 3'(R)-O-beta-D-glucopyranosyl-3',4'-dihydroxanthyletin inhibits the reaction [[Tetradecanoylphorbol Acetate co-treated with Calcimycin] results in increased expression of IL6 mRNA] (PMID 30496664)
- [Calcimycin co-treated with phorbol-12-myristate] results in increased expression of IL6 protein (PMID 12789233)
- [Calcimycin co-treated with Tetradecanoylphorbol Acetate] results in increased expression of IL6 mRNA (PMID 21515303)
- Calcimycin inhibits the reaction [Calcium promotes the reaction [Histamine results in increased expression of IL6 protein]] (PMID 11238657)
- chrysin inhibits the reaction [[Calcimycin co-treated with Tetradecanoylphorbol Acetate] results in increased expression of IL6 mRNA] (PMID 21515303)
- Dexamethasone inhibits the reaction [[Tetradecanoylphorbol Acetate co-treated with Calcimycin] results in increased expression of IL6 protein] (PMID 24131540)
- fisetin inhibits the reaction [[Tetradecanoylphorbol Acetate co-treated with Calcimycin] results in increased expression of IL6 mRNA] (PMID 18958421)
- fisetin inhibits the reaction [[Tetradecanoylphorbol Acetate co-treated with Calcimycin] results in increased secretion of IL6 protein] (PMID 18958421)
